heme O synthase (Protoheme IX farnesyltransferase 1, cyoE1, UniProt A6UXP9)

Organism: Pseudomonas paraeruginosa PA7
EC: 2.5.1.-

Reactions catalysed:
ferroheme b + Water + Farnesyl pyrophosphate => Heme O + Pyrophosphate

Function:
Converts heme B (protoheme IX) to heme O by substitution of the vinyl group on carbon 2 of heme B porphyrin ring with a hydroxyethyl farnesyl side group.